Pathway figure: Long and short non-coding RNAs modulating EZH2 signaling in cancer
Paper: The long and short non-coding RNAs modulating EZH2 signaling in cancer. Sepideh Mirzaei, et al. J Hematol Oncol. 2022;15:18. PMC8892735, F1
Possible Homo sapiens genes, matched automatically to the figure's text: EED, SUZ12, EZH2

Caption: EZH2 signaling and its role in regulating downstream signaling pathways. Epigenetic regulation of molecular mechanisms in cells such as DNA repair, cell cycle, apoptosis, autophagy and senescence are regulated by EZH2, showing vital functions of this signaling pathway in cells
